A biochemical reaction

Equation:
Propylene + NADH + H+ + Oxygen <=> (2R)-1,2-Epoxypropane + NAD+ + H2O

Compounds:
H2O (C00001, H2O)
NAD+ (C00003, C21H28N7O14P2)
NADH (C00004, C21H29N7O14P2)
Oxygen (C00007, O2)
H+ (C00080, H)
Propylene (C11505, C3H6)
(2R)-1,2-Epoxypropane (C11506, C3H6O)

Substrate-product pairs:
NAD+ / NADH (RC00001)
Propylene / (2R)-1,2-Epoxypropane (RC01460)

This reaction is alkene,NADH:oxygen oxidoreductase.
KEGG reaction R05729

Enzymes:
alkene monooxygenase (EC 1.14.13.69)

Comment:
The stereospecifity of the epoxypropane formed is 95% (R).
see R05730 ((S)-formed)
